# 2-oxoethane-1-sulfonamide synthase
KEGG ortholog K28015
Symbol: sbzM
EC: 1.13.11.95

[Functional classification]
KEGG Orthology (KO) > Not Included in Pathway or Brite > Unclassified: metabolism > Enzymes with EC numbers
Enzymes > 1. Oxidoreductases > 1.13  Acting on single donors with incorporation of molecular oxygen (oxygenases) > 1.13.11  With incorporation of two atoms of oxygen > 1.13.11.95  2-oxoethane-1-sulfonamide synthase

[Cross-references]
COG: COG1917

[References]
Hu Z et al. Aminoacyl sulfonamide assembly in SB-203208 biosynthesis. Nat Commun 10:184 (2019) doi:10.1038/s41467-018-08093-x
